Relations of Homo sapiens PPP1R18 in Comparative Toxicogenomics Database, through Pathway Commons
Pathway Commons computed the links between genes from records about chemicals. Many just mean that two genes share a chemical or a treatment in the cited papers.

PPP1R18 has its expression controlled by INS [PMID 28628672]; TGFB1 [PMID 30165855].
PPP1R18 is affected by (-)-epigallocatechin 3-gallate [PMID 22079256]; 17beta-estradiol [PMID 30165855]; 2-palmitoylglycerol [PMID 37199045]; 3-isobutyl-1-methyl-7H-xanthine [PMID 28628672]; 5-aza-2'-deoxycytidine [PMID 23300844]; Bisphenol B [PMID 34186270]; Copper [PMID 20971185]; FR900359 [PMID 37730182]; Lactic Acid [PMID 30851411]; Resveratrol [PMID 23557933]; Zinc deficiency [PMID 18593933]; acrylamide [PMID 32763439]; aflatoxin B1 [PMID 20106945, 27153756]; all-trans-retinoic acid [PMID 23724009, 33167477]; avobenzone [PMID 31016361]; azathioprine [PMID 22623647]; benzo[a]pyrene [PMID 26238291, 27901495, 32234424]; bisphenol A [PMID 29275510, 34186270, 36737804]; bisphenol F [PMID 28628672, 34186270]; caffeine [PMID 35688186]; cisplatin [PMID 23300844]; cyclosporin A [PMID 20106945, 21632981, 25562108, 27989131]; dexamethasone [PMID 28628672]; doxorubicin [PMID 29803840]; fulvestrant [PMID 31601247].
PPP1R18 is affected by gallic acid [PMID 34408198]; indometacin [PMID 28628672]; iron dichloride [PMID 35984750]; ivermectin [PMID 32959892]; nickel atom [PMID 24768652, 25583101]; paracetamol [PMID 21420995, 22230336, 33387578]; potassium chromate [PMID 22079256]; quercetin [PMID 21632981]; sodium arsenite [PMID 29301061]; sunitinib [PMID 31533062]; triclosan [PMID 34523531]; tris(2-butoxyethyl) phosphate [PMID 29024780].